Vcp (valosin containing protein)
Mus musculus, PhosphoSitePlus regulatory sites

Protein type: Chaperone; DNA repair, damage; EC 3.6.4.6; Endoplasmic reticulum; Hydrolase
UniProt: Q01853

Modified sites with a known effect (2):
- K315 trimethylation: AIAPKREkTHGEVER | domain AAA | function: molecular association, regulation | protein binding: VCP (induced) | PMID 29719249
- Y805 phosphorylation: EDNDDDLyG______ | function: molecular association, regulation; ubiquitination | process: autophagy, inhibited | protein binding: UBXN6 (disrupted); PLAA (disrupted); NGLY1 (disrupted); TSAd (induced) | PMID 15752563; 17496150; 36300783
